# Oxygenic photosynthesis in plants and cyanobacteria
KEGG module M00611
Class: Signature modules > Module set > Metabolic capacity

[Required orthologs, block by block]
Step 1: Photosystem II (M00161) or Photosystem I (M00163)
Step 2: Reductive pentose phosphate cycle (Calvin cycle) (M00165)

[Logical definition]
(M00161,M00163) M00165

[Organisms with the complete set]
* 322 genomes: Bacteria 190, Plants 132
* Including Arabidopsis thaliana (thale cress)
